Ortholog: liprin-alpha
KEGG ortholog K26226
Symbol: PPFIA

Pathways:
- IgSF CAM signaling (map04517)

Diseases:
- Paul-Chao neurodevelopmental syndrome (H02911)

Functional classification:
- KEGG Orthology (KO) > Brite Hierarchies > Protein families: genetic information processing > Membrane trafficking
- Membrane trafficking > Exocytosis > Small GTPases and associated proteins > Rab associated proteins

Genes in model organisms:
- Homo sapiens (human): PPFIA4, PPFIA2, PPFIA1, PPFIA3
- Mus musculus (house mouse): Ppfia1, Ppfia2, Ppfia4, Ppfia3
- Drosophila melanogaster (fruit fly): Liprin-alpha
- Caenorhabditis elegans (nematode): syd-2
- Rattus norvegicus (rat): Ppfia3, Ppfia4, Ppfia1, Ppfia2
- Danio rerio (zebrafish): ppfia1, ppfia4, ppfia2, ppfia3

References:
- Serra-Pages C et al. Liprins, a family of LAR transmembrane protein-tyrosine phosphatase-interacting proteins. J Biol Chem 273:15611-20 (1998) PMID:9624153
